Pathway figure: Itaconate, Arginine, and Gamma-Aminobutyric Acid: A Host Metabolite Triad Protective Against Mycobacterial Infection
Paper: Itaconate, Arginine, and Gamma-Aminobutyric Acid: A Host Metabolite Triad Protective Against Mycobacterial Infection. Jin Kyung Kim, et al. Front Immunol. 2022;13:832015. PMC8855927, F1
Automatic matches of the figure's words to Homo sapiens gene names (unchecked): TNF, IRF1, MCC, NLRP3, TLR4

Caption: The role of itaconate during mycobacterial infection. Itaconate, produced by immunoresponsive gene 1 (IRG1) from cis-aconitate, modulates TCA cycle by regulating succinate dehydrogenase (SDH, as complex II) activity. Dimethyl itaconate regulates the mRNA expression of inflammatory cytokines in response to LPS. In addition, dimethyl itaconate inhibits SDH and decreases the production of mitochondrial ROS (mtROS) in LPS-treated macrophages. It suppresses the expression of NLRP3 and ASC in NLRP3-activating conditions. During Mtb infection, IRG1 and itaconate downregulate inflammatory responses at the transcriptional level and neutrophil recruitment through inhibiting the production of mtROS and inducible nitric oxide synthase (iNOS). In Mtb, itaconate has an antimicrobial activity for methyl citrate lyase (MCL) in the methyl citrate cycle (MCC) and isocitrate lyase (ICL) in glyoxylate shunt, enzymes that are needed for Mtb survival. Moreover, itaconyl-coenzyme A (CoA) targets B12-dependent methylmalonyl-CoA mutase (MCM-B12) to restrict bacterial growth. Mtb effector Rv2498c participates in itaconate dissimilation to confer resistance to itaconate. During M.avium infection, tumor necrosis factor- α (TNF-α) and interleukin (IL)-6 activate interferon regulatory factor 1 (IRF1)/IRG1 through the autocrine/paracrine signaling pathway. AcCoA, acetyl-coenzyme A; ASC, apoptosis-associated speck-like protein containing a CARD; ATP, adenosine triphosphate; LPS, lipopolysaccharide; M-CoA, methylmalonyl-coenzyme A; MSU, monosodium urate; NLRP3, NLR family pyrin domain containing 3; S-CoA, succinyl-coenzyme A; TLR4, toll-like receptor 4.
